Pyridoxal 5'-phosphate salvage in Sphingopyxis alaskensis (strain DSM 13593 / LMG 18877 / RB2256) (Sphingomonas alaskensis)

Class: Cofactor metabolism

Sub-pathway: pyridoxal 5'-phosphate from pyridoxamine 5'-phosphate
Step 1 of 1: Pyridoxine/pyridoxamine 5'-phosphate oxidase, gene pdxH (Sala_0654), UniProt Q1GVE7, EC 1.4.3.5
  pyridoxamine 5'-phosphate + O2 + H2O = pyridoxal 5'-phosphate + H2O2 + NH4(+) [RHEA:15817]
  pyridoxine 5'-phosphate + O2 = pyridoxal 5'-phosphate + H2O2 [RHEA:15149]
  Cofactors: FMN
  Function: Catalyzes the oxidation of either pyridoxine 5'-phosphate (PNP) or pyridoxamine 5'-phosphate (PMP) into pyridoxal 5'-phosphate (PLP).
  Evidence for the pathway: by sequence model

Sub-pathway: pyridoxal 5'-phosphate from pyridoxine 5'-phosphate
Step 1 of 1: Pyridoxine/pyridoxamine 5'-phosphate oxidase, gene pdxH (Sala_0654), UniProt Q1GVE7, EC 1.4.3.5
  pyridoxamine 5'-phosphate + O2 + H2O = pyridoxal 5'-phosphate + H2O2 + NH4(+) [RHEA:15817]
  pyridoxine 5'-phosphate + O2 = pyridoxal 5'-phosphate + H2O2 [RHEA:15149]
  Cofactors: FMN
  Evidence for the pathway: by sequence model
